Tungsten
Mus musculus, Comparative Toxicogenomics Database, MeSH D014414

Tungsten results in decreased expression of mRNA:
- Aak1, Aars1, Abca3, Abca7, Abcb4, Abcf1, Abl1, Abl2, Ablim1, Abr, Acadsb, Acin1, Acsf2, Acsl1, Actn4, Adam19, Adar, Adgrg1, Adpgk, Adrb2, Aebp2, Aff1, Aff3, Aff4, Ago1, Ago2, Ahctf1, Ahdc1, Ahsa2, AIM1, Akap11, Akap12, Akap13, Akap17b, Akna, Alas2, Alox5ap, Alpl, Ambra1, Ammecr1, Ankhd1, Ankle2, Ankrd17, Ankrd27, Ankrd28, Ankrd33b, Ankrd44, Ankrd52, Anks1, Antxr2, Anxa1, Anxa2, Ap2a1, Ap2a2, Ap3b1, Ap3d1, Apbb1ip, Apc, Apobec1, Aqp1, Arap1, Arap2, Arfgef1, Arfgef2, Arhgap11a, Arhgap17, Arhgap18, Arhgap25, Arhgap26, Arhgap30, Arhgap45, Arhgef18, Arhgef2, Arhgef3, Arhgef7, Arid1a, Arid1b, Arid2, Arid3a, Arid4b, Arid5a, Arl11, Armcx2, Arpc1b, Arrb1, Arrb2, Asap1, Ascc3, Ash1l, Aspm, Asxl1, Asxl2, Atad2, Atad2b, Atf6, Atf7ip, Atg2a, Atg2b, Atm, Atosb, Atp2b1, Atp6v0a1, Atp8b2, Atp9b, Atrn, Atrx, Atxn2l, Atxn7l2, B3gat2, Bach2, Bach2os, Bag6, Banp, Baz1a, Baz1b, Baz2a, Baz2b, Bcl3, Bcl7a, Bclaf1, Bcor, Bcr, Bdp1, Bend3, Bicd2, Bicra, Birc6, Blnk, Bltp3b, Bms1, Bpgm, Bptf, Braf, Brca1, Brd1, Brd2, Brd3, Brd4, Brd7, Brpf1, Brpf3, Bsdc1, Bud13, C2cd3, Cabin1, Cables2, Cacna2d1, Cactin, Calcoco1, Camk1d (PMID 30912803)
- Camk2b, Camp, Cant1, Capn15, Capn2, Card6, Cars1, Casp8ap2, Cbfa2t2, Cbfa2t3, Cbl, Cbx4, Ccar1, Ccar2, Ccdc6, Ccdc86, Ccdc93, Ccdc97, Ccl6, Ccnk, Ccp110, Ccpg1, Ccr2, Cd177, Cd22, Cd9, Cd93, Cdc5l, Cdk11b, Cdk12, Cdk13, Cdk5r1, Cdyl2, Ceacam1, Ceacam2, Cebpz, Cecr2, Cenpc1, Cenpf, Cep104, Cep120, Cep170, Cep192, Cep350, Cep63, Cep68, Cerkl, Chd1, Chd2, Chd3, Chd4, Chd6, Chd8, Chd9, Cherp, Chi3l1, Chil3, Chst12, Cic, Ciita, Ckap2l, Ckap4, Ckap5, Clasp1, Clasp2, Clec12a, Clec16a, Clec4a2, Clspn, Cmip, Cnot1, Cnot3, Cnst, Cobll1, Cog1, Cog7, Col5a3, Coro2a, Cpd, Cplx2, Cpm, Cramp1, Creb3l2, Csf2rb, Csf3r, Csnk1g1, Cspp1, Ctcf, Ctnna1, Ctr9, Ctse, Cux1, Cwc22, Cwf19l2, Cxcr2, Cybb, Cyfip2, Dag1, Dcaf5, Dctn1, Ddi2, Ddx18, Ddx21, Ddx23, Ddx24, Ddx27, Ddx42, Ddx46, Ddx54, Ddx6, Def6, Dennd1a, Dennd4a, Dennd4b, Dennd5b, Depdc5, Dgka, Dhrs7, Dhx29, Dhx34, Dhx37, Dhx38, Dhx57, Dhx8, Diaph1, Dicer1, Dido1, Dip2b, Dis3l2, Dkc1, Dlg1, Dlgap4, Dlgap5, Dnah8, Dnajc13, Dnajc2, Dnajc21, Dnm2, Dnmt1, Dnmt3a, Dnttip2, Dock10, Dock11, Dock2, Dock8, Dot1l, Dpp9, Drosha, Dtx1, Dtx3l (PMID 30912803)
- Dync1h1, Dync1li2, Dyrk1b, E2f7, E2f8, E4f1, Ear1, Ear12, Ear2, Ear6, Ear7, Ebf1, Eef2k, Efcab14, Efl1, Egr1, Ehbp1l1, Ehmt1, Eif2ak4, Eif3a, Eif3c, Eif4enif1, Eif4g1, Eif4g3, Eif5b, Elane, Elk3, Elk4, Elmo1, Elovl6, Emb, Eml4, Eng, Entpd1, Ep300, Ep400, Epb41, Epb41l2, Eprs1, Eps15, Eps8, Erbin, Erg, Ets1, Ets2, Etv5, Etv6, Evi2b, Exoc3, Exosc10, Eya3, Ezh1, Ezr, F13a1, Fam120a, Fam168a, Fam193b, Washc2, Tent5c, Fam53b, Ripor1, Ripor2, Fasn, Fbrs, Fbxo11, Fbxo32, Fbxo38, Fcer1g, Fcer2a, Fcgr3, Fcnb, Fcrl6, Fes, Fgd2, Fgd3, Fgr, Fhod1, Fip1l1, Fkbp15, Flii, Flna, Flywch1, Fmnl1, Fmnl3, Fnbp1, Fnbp4, Fndc9, Fos, Fosb, Foxk1, Foxm1, Foxo1, Foxo4, Foxp1, Foxp4, Fpr2, Frmd6, Fryl, Ftsj3, Fxyd5, Fxyd6, Gaa, Gabpb2, Gak, Gapt, Gapvd1, Gas7, Gatad2a, Gbf1, Gbp2, Gbp4, Gcc1, Gcn1, Gda, Gemin5, Gfra2, Gimap4, Gimap8, Git1, Git2, Glg1, Bicral, Gna12, Gnaq, Gne, Gnl2, Gnl3l, Gns, Golga2, Golga5, Gon4l, Gpalpp1, Gpatch8, Gprasp1, Gramd1a, Grap2, Grb7, Grina, Gripap1, Gse1, Gsk3b, Gsr, Gtf2f1, Gtf2i, Gtf2ird2, Gtf3c1, Gvin1, Gypa, H2-Q6, Hba-a2 (PMID 30912803)
- Hbb-bs, Hbb-bt, Hcfc1, Hdac11, Hdac7, Hdc, Hdgfl2, Hdlbp, Heatr5b, Heatr6, Hectd1, Heg1, Helb, Helz, Helz2, Herc1, Herc2, Heyl, Hgs, Hip1r, Hipk1, Hirip3, Hivep1, Hivep2, Hk1, Hk3, Hmbox1, Hmgn5, Hmgxb4, Hmmr, Hnrnpu, Hnrnpul1, Hnrnpul2, Hook3, Hp, Hsp90b1, Hspa2, Hspa4l, Hsph1, Htt, Huwe1, Hyou1, Ibtk, Ifitm3, Ifitm6, Ift140, Igf2r, Igfbp4, Ik, Elp1, Ikbkb, Ikzf3, Il2ra, Il7r, Ilf3, Incenp, Ino80, Ino80d, Inpp5d, Inppl1, Ints1, Ints3, Ipcef1, Ipo8, Ipo9, Iqcg, Iqgap1, Iqsec1, Irak4, Irf2, Itga4, Itgal, Itgam, Itgb2l, Itpkb, Itpr2, Itpr3, Itsn2, Iws1, Jak1, Jakmip1, Jarid2, Jmjd1c, Jun, Kansl1, Kat6a, Kcnab2, Kcnn4, Kdm1a, Kdm2a, Kdm2b, Kdm3b, Kdm4a, Kdm4b, Kdm5a, Kdm5b, Kdm5c, Kdm7a, Khnyn, Khsrp, Kidins220, Kif14, Kif1c, Kif21b, Kif2a, Kif3c, Kif4, Kif5b, Klc3, Klc4, Klf13, Klf3, Klhl14, Klrb1c, Kmt2a, Kmt2b, Kmt2d, Kmt2c, Kmt2e, Ktn1, L3mbtl3, Lamc1, Larp1, Larp4b, Larp7, Lats2, Lcn2, Lcp1, Lcp2, Lef1, Leng8, Leo1, Lgals3, Lime1, Lmtk2, Lnx2, Lpin2, Lpp, Lrch3, Lrg1, Lrrc8c, Lrrc8d, Lrrcc1, Lrrfip1, Lrrk2, Lsm14b, Ltf, Ly6c2, Lyz2, Macf1, Mad1l1 (PMID 30912803)
- Madd, Malat1, Maml1, Man2a1, Man2a2, Man2b1, Man2b2, Map1s, Map3k1, Map3k11, Map3k4, Map3k5, Map4, Map4k2, Map4k4, Map7, Marf1, Mark2, Mast2, Mast3, Mast4, Mbd6, Mbp, Prg2, Mcm10, Mcm3ap, Mdc1, Mecp2, Med12, Med13, Med13l, Med15, Mef2d, Mfap1a, Mfap1b, Mfsd6, Mga, Oga, Mgst2, Mia3, Mical1, Midn, Mindy1, Mis18bp1, Mki67, Mrtfa, Mllt1, Mlxip, Mmp8, Mmp9, Mmrn1, Mndal, Mnt, Mocs1, Mon1b, Mon2, Morc2a, Mpeg1, Mpo, Mprip, Mroh1, Mroh2a, Mrtfb, Mta1, Mtmr4, Mtor, Mtss1, Mvp, Mxd1, Mybbp1a, Mycbp2, Myh9, Myo18a, Myo1e, Myo1f, Myo5a, Myo7a, Myo9b, Mysm1, Myzap, N4bp1, N4bp2, Naa15, Nacc1, Narf, Nbr1, Ncf1, Nucleolin, Ncoa1, Ncoa2, Ncoa3, Ncor1, Ncor2, Nedd4, Nedd4l, Nedd9, Nemf, Nf2, Nfam1, Nfat5, Nfatc1, Nfatc3, Nfe2, Nfe2l1, Nfrkb, Nfya, Ngp, Nipal3, Nipbl, Nisch, Nktr, Nlrc5, Nolc1, Nom1, Notch1, Notch2, Npat, Npepps, Nrde2, Nrxn1, Nsd1, Nt5dc3, Nuak1, Nub1, Numa1, Nup153, Nup188, Nup210, Nup214, Nup98, Odf2, Ogfrl1, Opa1, Opa3, Os9, Osbp, Osbpl8, Otud7b, Oxsr1, Pabpc1, Pacsin2, Padi2, Padi4, Paf1, Pag1, Palm, Pan3, Parg, Parp1, Parp14, Parp3 (PMID 30912803)
- Parp4, Parvb, Pax5, Pbrm1, Pbxip1, Pcm1, Pcnx1, Pcnx3, Pcsk7, Pdcd11, Pdcd4, Pdcd6ip, Pde2a, Pde5a, Pdia4, Pdk2, Pds5a, Pds5b, Pdzd8, Pear1, Pecam1, Pglyrp1, Phactr4, Phc1, Phf12, Phf14, Phf2, Phf20, Phf3, Phf8, Phip, Phldb3, Phlpp1, Phrf1, Pi4ka, Piezo1, Pik3c2b, Pik3ca, Pik3cd, Pik3cg, Pik3r1, Pik3r4, Pik3r5, Pilra, Pip4k2a, Pip4k2b, Pirb, Pitpnc1, Pitpnm1, Pitpnm2, Pitrm1, Plbd1, Plcb2, Plcg1, Plcg2, Plekhg2, Plekhg3, Plekhm1, Plekhm3, Plekho2, Plin3, Plxdc1, Plxnb2, Plxnd1, Pml, Pnn, Pnpla7, Pogk, Pogz, Pole, Poll, Polr1a, Polr2a, Polr3a, Polrmt, Pom121, Ppfia1, Ppil4, Ppp1r10, Ppp1r12a, Ppp1r15a, Ppp1r16b, Ppp1r21, Ppp1r9b, Ppp2r5b, Ppp3ca, Prdm2, Prex1, Prkcb, Prkcd, Prkce, Prkd2, Prkdc, Proser1, Prpf40a, Prpf6, Prpf8, Prr11, Prr14, Prr14l, Prrc2a, Prrc2b, Prrc2c, Prtn3, Prxl2a, Psd4, Psip1, Ptger1, Ptk2b, Ptpn7, Ptprc, Ptprj, Pum3, Purb, Pxn, Pygl, Qrich1, Qser1, R3hdm1, R3hdm2, Rab27a, Rab3d, Rabep1, Rabl6, Rad54l2, Rai1, Ralbp1, Ralgapb, Ralgds, Ranbp10, Ranbp2, Rapgef1, Rapgef6, Rapgefl1, Rasa3, Rasal3, Rasgrp1, Rassf2, Rb1cc1, Rbbp8, Rbm15b, Rbm25, Rbm26, Rbm27, Rbm28, Rbm33, Rbm5, Rbm6, Rbms1, Rbms2 (PMID 30912803)
- Rbsn, Rcor1, Rcsd1, Rdx, Reln, Rere, Retnlg, Rev3l, Rexo1, Rfc1, Rflnb, Rftn2, Rfx1, Rfx7, Rgl1, Rgp1, Rgs12, Rif1, Rigi, Rin3, Ripk1, Rlf, Carmil2, Rnasel, Rnf10, Rnf123, Rnf168, Rnf169, Rnf20, Rnf216, Rnf40, Rnf44, Rock1, Rock2, Rpap1, Rpap3, Rpgrip1, Rps6ka1, Rreb1, Rsad2, Rsf1, Rsrc1, Rsrc2, Rtf1, Runx1, S100a11, S100a6, S100a8, S100a9, Safb, Safb2, Samd4b, Samd9l, Sap130, Sart1, Sart3, Satb1, Sbf1, Sbno1, Sbno2, Scaf1, Scaf11, Scaf4, Scaf8, Scap, Scmh1, Scn4a, Scn4b, Scrib, Sec16a, Sec24b, Sec31a, Sec62, Secisbp2l, Selenom, Selplg, Sema4b, Sema4d, Senp6, Setd1a, Setd1b, Setd2, Setd5, Setdb1, Setx, Sf1, Sf3a1, Sf3a2, Sf3b2, Sfpq, Pnisr, Sgsh, Sh3kbp1, Sh3pxd2a, Sik1, Sik3, Sin3a, Sipa1, Sipa1l1, Sipa1l2, Sirpa, Ski, Slc15a2, Slc25a23, Slc25a37, Slc27a4, Slc29a3, Slc2a3, Slc38a10, Slc45a4, Slc4a1, Slc9a1, Slf2, Slk, Slmap, Slpi, Sltm, Slu7, Smad3, Smap1, Smap2, Smarca4, Smarca5, Smarcal1, Smarcc1, Smarcc2, Smc1a, Smc2, Smc3, Smc4, Smc5, Smc6, Smchd1, Smcr8, Ppp4r3a, Smg1, Smg6, Smg7, Smtnl2, Snca, Snd1, Snrk, Snrnp200, Snx18, Snx19, Son, Sorcs2, Sorl1, Sort1, Sos2 (PMID 30912803)
- Sox4, Sp2, Spag5, Spag9, Spart, Spata13, Spdl1, Specc1l, Spg11, Spn, Sptan1, Sptbn1, Srbd1, Srebf2, Srek1, Srgap2, Srp68, Srp72, Srpk2, Srrm1, Srrm2, Srsf4, Ssbp3, Ssh2, St3gal1, St3gal5, Stard10, Stat3, Stat5a, Stat5b, Stat6, Stil, Stip1, Stk10, Stk40, Strn, Stxbp5, Sufu, Supt16, Supt5, Supt6, Swap70, Syk, Sympk, Synj1, Synrg, Szt2, Tab2, Tab3, Tacc1, Tada3, Taf1, Taf15, Taf4, Taok1, Taok2, Taok3, Tax1bp1, Tbc1d1, Tbc1d5, Tbc1d9b, Eloa, Tcerg1, Tcf4, Tcn2, Tet3, Tfe3, Tfip11, Tgfb1, Tgfbrap1, Tgs1, Themis2, Thoc2, Thra, Thrap3, Ticrr, Timeless, Tle3, Tlk1, Tln1, Tlr9, Tmcc1, Tmcc2, Slc38a12, Tmem131, Tmem132e, Tmem154, Tmem201, Tnfsf10, Tnip1, Tnk2, Tnks, Cnot12, Tnrc18, Tnrc6b, Tnrc6c, Tns3, Tomm34, Top1, Top2a, Top2b, Tpcn1, Tpr, Tpx2, Traf3, Traf3ip3, Trak1, Trak2, Trappc10, Trem3, Treml2, Trf, Trim10, Trim12a, Trim24, Trim26, Trim33, Trim39, Trim44, Trim8, Triobp, Trip12, Trip4, Trp53bp1, Trrap, Tsc1, Tsc2, Ttc17, Ttf2, Ttyh3, Tubgcp4, Tut4, Txlna, Tyk2, Tyrobp, U2surp, Ubald1, Ubap2, Ubc, Ube2o, Ubn1, Ubn2, Ubqln2, Ubr2, Ubr4, Ubr5, Ubtf, Ubxn4, Ufl1, Ugt1a7c (PMID 30912803)
- Ulk1, Ulk2, Unc13d, Unc45a, Unk, Upf1, Upf2, Urb1, Usp15, Usp16, Usp19, Usp24, Usp32, Usp34, Usp37, Usp42, Usp48, Usp7, Usp8, Utp14a, Utp20, Vars1, Vav1, Vav2, Vcl, Vezf1, Vps13a, Vps13b, Vps13c, Vps13d, Vps39, Wac, Was, Wasf2, Wbp11, Wdfy4, Wdr7, Wdr81, Nsd2, Nsd3, Wipf1, Wipf2, Wiz, Wnk1, Wrn, Wwp1, Xndc1, Xntrpc, Xpc, Xrn1, Ylpm1, Ythdc1, Zbed3, Zbtb10, Zbtb4, Zbtb7a, Zc3h11a, Zc3h13, Zc3h4, Zc3h7b, Zcchc2, Tut7, Zcchc7, Zcwpw1, Zdhhc18, Zdhhc8, Zeb1, Zer1, Zfc3h1, Zfp106, Zfp110, Zfp148, Zfp217, Zfp236, Zfp282, Zfp292, Zfp319, Zfp36, Zfp362, Zfp36l1, Zfp36l2, Zfp384, Zfp395, Zfp407, Zfp445, Zfp46, Zfp507, Zfp553, Zfp568, Zfp592, Zfp608, Zfp62, Zfp628, Zfp638, Zfp646, Zfp687, Zfp703, Zfp710, Zfp790, Zfp865, Zfp91, Zfpm1, Zfr, Zfyve26, Zgpat, Zhx2, Zmiz1, Zmiz2, Zmym4, Zmynd8, Zranb3, Zswim4, Zswim8, Zyx, Zzef1, Zzz3 (PMID 30912803)
- Bglap, Runx2, Sp7 (PMID 26865663)

Tungsten results in increased expression of mRNA:
- Aasdhppt, Abhd14a, Abhd17a, Abracl, Acat3, Acbd6, Acot8, Actr6, Acyp1, Adk, Agbl5, Agk, Agpat5, Ahcy, Aimp1, Ak6, Alg5, Amdhd2, Anapc10, Anapc13, Ankrd10, Ankrd9, Antkmt, Ap1s1, Ap4s1, Apmap, Apoo, Aprt, Arl2bp, Arl5b, Arl6ip6, Asb3, Atg10, Atg4a, Atic, Atl2, Atp5f1c, Atp5f1e, Atp5if1, Atp5mc1, Atp5mc3, Atp5me, Atp5mf, Atp5mg, Atp5mk, Atp5pd, Atp5pf, Atp5po, Atp6v0e, Atp7a, Aurka, Aurkb, B3galt4, Banf1, Bax, Bcl7c, Bdh1, Birc5, Bloc1s4, Bmp8b, Bola1, Bola2, Bola3, Bri3, Bst2, Btg2, Btg3, Btla, Bub3, C1d, C1galt1c1, C1qbp, Cand2, Ca13, Vma22, Ccdc38, Washc3, Ccdc90b, Ccnb1, Ccnb2, Ccne1, Ccne2, Ccnf, Ccng2, Ccnh, Ccsap, Cd151, Cd47, Cd48, Cdc25c, Cdca3, Cdk1, Cdk2ap1, Cdk4, Cdkn2d, Cdkn3, Cdpf1, Cenpa, Cenph, Cenpk, Cenpl, Cenpm, Cenpn, Cenpp, Cenpv, Cenpw, Cenpx, Cep43, Cep44, Cetn2, Cetn3, Cgrrf1, Chac2, Chchd1, Chchd2, Chchd7, Chek1, Churc1, Cibar1, Cimip2a, Cirbp, Cks1b, Cks2, Cldn10, Clk1, Clp1, Cmc1, Cmc2, Cmpk1, Cmss1, Cnbd2, Cnep1r1, Cnih1, Coa8, Commd1, Cops3, Coq10b, mt-Co2, Cox4i1, Cox5a, Cox5b, Cox6a1, Cox6b1, Cox6c, Cox7a2, Cox7b, Cox7c, Cox8a, Crip1, Crk (PMID 30912803)
- Crlf2, Ctso, Cxcr4, Cyb5a, Cyc1, Cycs, Dbi, Dbr1, Dctpp1, Dcun1d5, Dcxr, Ddt, Ddx39a, Depdc1a, Dhrs4, Dhrs7b, Dimt1, Dnajc15, Dnajc19, Dolk, Dph2, Dpm3, Dscc1, Dtymk, Dusp28, Dut, Dynlt1a, Dynlt1b, Dynlt2b, Ebpl, Eci2, Eef1b2, Eef1d, Efcab11, Ehhadh, Eif1ax, Eif2s3y, Eif3i, Eif3m, Eif5a, Elob, Eloc, Elof1, Elp4, Emc6, Endog, Enoph1, Eny2, Erh, Etfb, Etnk1, Exosc5, Exosc6, Fabp5, Fam174a, Fam216a, Fam221a, Fam221b, Pimreg, Dipk1a, Fam72a, Sack1d, Fancb, Fancf, Fancl, Fau, Fbxl3, Fbxo33, Fbxo5, Fdx2, Fignl1, Fis1, Frg1, Fsbp, Fundc2, Fxn, G2e3, Galk1, Gcsh, Gemin6, Get4, Gin1, Gins1, Gins2, Gls, Gmnn, Gng10, Gnpda2, Gnpnat1, Gpank1, Gpn2, Gpr180, Gphr, Gpx4, Grcc10, Gtf2a2, Gtf2h4, Gtf2h5, Gt(ROSA)26Sor, H2-Aa, H2-Ab1, H2aj, H2az1, H2az2, H2-Eb2, H4c9, Hacl1, Haghl, Hat1, Haus3, Haus4, Haus7, Hddc2, Hgh1, Higd1a, Hint1, Hint2, Hmgb2, Hmgb3, Hmgn1, Hmgn2, Hnrnpdl, Hprt1, Hscb, Hspbp1, Hspe1, Hyal2, Iah1, Id3, Ifi27l2a, Ifi47, Ift22, Ift27, Ift57, Hacl2, Imp3, Impdh2, Irgm1, Irgm2, Itm2a, Itpa, Jmjd6, Katnbl1, Kbtbd6, Kbtbd8, Klhl15, Klhl28, Klra1, Klra15, Klra22 (PMID 30912803)
- Kpna2, Kti12, Lck, Ldha, Lgals1, Lipo1, Lrr1, Lsm3, Lsm4, Lsm5, Lsm6, Ly96, Lyrm4, Lysmd3, Mad2l1, Mad2l1bp, Magee2, Magoh, Malsu1, Mastl, Mccc2, Mecr, Med21, Med30, Med31, Med6, Med7, Metrn, Micos10, Mif, Mindy3, Mir1892, Mir682, Mis18a, Mitd1, Mix23, Mkks, Mnd1, Morn2, Mpc1, Mpc2, Mpv17l2, Mrpl11, Mrpl14, Mrpl18, Mrpl2, Mrpl20, Mrpl21, Mrpl27, Mrpl30, Mrpl33, Mrpl48, Mrpl52, Mrpl54, Mrpl57, Mrps11, Mrps14, Mrps18a, Mrps18c, Mrps21, Mrps22, Mrps26, Mrps33, Mrps34, Kdg4, Ms4a4c, Msantd2, Mtcp1, Mtfmt, Mtfr2, Mtm1, Mtx2, Mvk, Mycbp, Myl4, Mzt1, Mzt2, Naa38, Naga, Nat2, Ndufa1, Ndufa11, Ndufa13, Ndufa2, Ndufa3, Ndufa6, Ndufa7, Ndufab1, Ndufaf5, Ndufb11, Ndufb2, Ndufb3, Ndufb5, Ndufb6, Ndufb7, Ndufb8, Ndufb9, Ndufc1, Ndufc2, Ndufs4, Ndufs6, Ndufs7, Ndufs8, Ndufv1, Ndufv2, Nedd8, Neil3, Nhp2, Nipsnap3b, Nme1, Nme2, Nme4, Nmral1, Nop10, Npm1, Npm3, Npm3-ps1, Nrp, Nsmce1, Nt5c3b, Ntpcr, Nubp1, Nudcd2, Nudt14, Nudt19, Nudt21, Nup35, Nup37, Nxt1, Oaz1, Oip5, Or2v1, Orc6, Osgep, Ost4, Ostc, P2ry10, Pafah1b3, Park7, Pbk, Pccb, Pcgf1, Pcgf6, Pcna, Pdcd10, Pdcd5, Pdcd6, Pde12, Pdf, Pdhx (PMID 30912803)
- Pet100, Pex11b, Pex7, Pfdn1, Pfdn4, Pfn2, Pgk1, Pgls, Phb1, Phb2, Phf5a, Phpt1, Pigf, Pigx, Pim3, Pipox, Plcd3, Pmf1, Pmm1, Pole2, Polr1c, Polr2f, Polr2j, Pop5, Ppa1, Ppib, Ppie, Ppp1cc, Ppp1r14b, Prdx1, Prdx4, Prelid3b, Prim2, Prpf39, Psat1, Psma1, Psma2, Psma3, Psma4, Psma5, Psma6, Psmb1, Psmb3, Psmb4, Psmb6, Psmb7, Psmc3ip, Psmc6, Psme2, Psme2b, Psmg1, Psmg4, Ptbp2, Ptpmt1, Ptpn18, Qdpr, Rabepk, Rack1, Ramp1, Ran, Rbm12b2, Rbm3, Rbm3os, Rbm48, Rbm7, Rcc1l, Rce1, Rcn2, Rdm1, Rfc4, Rgcc, Rmdn1, Rn45s, Rnaseh1, Rnaseh2a, Rnaseh2b, Rnaseh2c, Rnf7, Rnft1, Romo1, Rpa3, Rpain, Rpl10a, Rpl11, Rpl12, Rpl13, Rpl13a, Rpl14, Rpl14-ps1, Rpl17, Rpl18, Rpl19, Rpl22, Rpl22l1, Rpl23, Rpl24, Rpl26, Rpl27, Rpl27a, Rpl28, Rpl3, Rpl30, Rpl31, Rpl32, Rpl34, Rpl35, Rpl35a, Rpl36, Rpl36a, Rpl36al, Rpl37, Rpl37a, Rpl38, Rpl39, Rpl41, Rpl5, Rpl8, Rplp0, Rplp1, Rplp2, Rplp2-ps1, Rps10, Rps11, Rps12, Rps13, Rps14, Rps15, Rps15a, Rps15a-ps4, Rps15a-ps6, Rps16, Rps17, Rps18, Rps19, Rps19-ps3, Rps2, Rps20, Rps21, Rps23, Rps24, Rps25, Rps27, Rps27a, Rps27l, Rps28, Rps29, Rps3, Rps5, Rps6, Rps7, Rps8 (PMID 30912803)
- Rps9, Rpsa, Rraga, Rrp9, Rsph1, Rsph9, Rsrp1, Rtp4, Rttn, S100a13, Sapcd1, Sapcd2, Scand1, Scin, Sdhaf3, Sdhc, Sdhd, Sec61b, Sec61g, Serf1, Sergef, Serpini1, Sertad3, Sesn1, Sf3b5, Sft2d1, Sgms1, Sem1, Shmt1, Shq1, Siah1b, Sin3b, Siva1, Ska1, Skic8, Skp2, Slc15a4, Slc19a2, Slc25a13, Slc25a4, Slc25a5, Slc30a6, Slc30a7, Slc33a1, Slc35f5, Slc35f6, Slirp, Smdt1, Smim11, Tzmp1, Smim8, Smug1, Snhg1, Snhg3, Snhg4, Snhg5, Snhg6, Snhg8, Snord33, Snord96a, Snrnp25, Snrnp40, Snrpb2, Snrpc, Snrpd1, Snrpd2, Snrpe, Snrpf, Snrpg, Snu13, Snx22, Sod1, Sp3os, Spata24, Spc24, Sptssa, Srp9, Srsf3, Ssbp2, Ssr4, Whr1, Stmn1, Suclg1, Sumo2, Sumo3, Surf1, Swi5, Syce2, Taf10, Taf1d, Taf9, Tamm41, Tbc1d19, Tbca, Tceal9, Ten1, Terf1, Tespa1, Tex30, Tfb1m, Tfb2m, Tgif2, Thbd, Thyn1, Timm13, Timm17b, Timm8a1, Timm8b, Timm9, Tipin, Tk1, Tm9sf2, Tmem107, Tmem11, Tmem128, Tmem165, Tmem168, Tmem219, Tmem223, Tmem242, Tmem243, Tmem256, Tmem258, Tmem64, Tmem68, Tmem88, Tmprss3, Tmsb15b1, Tmsb15b2, Tmsb15l, Tnfrsf13b, Tomm20, Tomm22, Tomm5, Tomm7, Tpst1, Tpt1, Traip, Trappc2, Trappc2l, Trdmt1, Trmt10c, Trmt11, Trnau1ap, Tsen34, Tspo, Tsr2, Tuba1b, Tuba1c, Tubb4b (PMID 30912803)
- Tube1, Tusc3, Tvp23a, Txn1, Tyms, Ube2s, Ube2t, Ube2v2, Ube2w, Ublcp1, Ufc1, Uqcc2, Uqcc5, Uqcr10, Uqcr11, Uqcrb, Uqcrfs1, Uqcrh, Uqcrq, Usp18, Uty, Uxt, Vcf2, Vwa7, Wdr12, Wdr18, Wdr89, Wee1, Wnt10a, Wsb1, Yars2, Yif1b, Yipf6, Yrdc, Zbp1, Zbtb41, Zbtb43, Zcchc10, Zdhhc16, Zfand4, Zfp101, Zfp120, Zfp367, Zfp429, Zfp472, Zfp563, Zfp58, Zfp593, Zfp595, Zfp597, Zfp715, Zfp719, Zfp747, Zfp953, Zfyve21, Zik1, Znhit3, Zwilch (PMID 30912803)
- Adipoq, Fabp4, Pparg (PMID 26865663)
- Cxcl10, Tnf (PMID 34498067)

Tungsten results in decreased activity of protein:
- Xdh (PMID 17023262)

Interactions in context:
- Tungsten promotes the reaction [TNFSF11 protein results in increased expression of ACP5 mRNA] (PMID 33146397)
- Tungsten promotes the reaction [Rosiglitazone results in increased expression of ADIPOQ mRNA] (PMID 26865663)
- Tungsten promotes the reaction [TNFSF11 protein results in increased expression of CTSK mRNA] (PMID 33146397)
- Tungsten results in increased expression of and results in increased secretion of CXCL1 protein (PMID 34498067)
- Tungsten promotes the reaction [Rosiglitazone results in increased expression of FABP4 mRNA] (PMID 26865663)
- Tungsten results in increased expression of and results in increased secretion of IL1B protein (PMID 34498067)
- Tungsten results in increased expression of and results in increased secretion of MMP9 protein (PMID 25324207)
- Tungsten promotes the reaction [TNFSF11 protein results in increased expression of NFATC1 mRNA] (PMID 33146397)
- Tungsten promotes the reaction [Rosiglitazone results in increased expression of PLIN1 mRNA] (PMID 26865663)
- Tungsten promotes the reaction [Rosiglitazone results in increased expression of PPARG mRNA] (PMID 26865663)

Effects on cell and tissue processes:
- IL7 protein inhibits the reaction [Tungsten results in decreased B cell differentiation], in Bone Marrow, B-Lymphocytes, Cells, Cultured (PMID 30912803)
- PAX5 protein inhibits the reaction [Tungsten results in decreased B cell differentiation], in Bone Marrow, B-Lymphocytes, Cells, Cultured (PMID 30912803)
- Tungsten results in decreased B cell differentiation, in Bone Marrow, B-Lymphocytes, Cells, Cultured (PMID 30912803)
- Tungsten results in decreased B cell proliferation, in Bone Marrow, B-Lymphocytes, Cells, Cultured (PMID 30912803)
- Tungsten results in increased fibroblast activation, in Lung (PMID 25324207)
- Tungsten results in increased fibroblast activation, in Lung, Fibroblasts (PMID 34498067)
- Tungsten results in decreased interleukin-7-mediated signaling pathway, in Bone Marrow, B-Lymphocytes, Cells, Cultured (PMID 30912803)
- Tungsten affects mesenchymal cell differentiation, in Bone Marrow, Mesenchymal Stem Cells (PMID 26865663)
- Tungsten results in increased negative regulation of osteoblast differentiation, in Bone Marrow, Mesenchymal Stem Cells (PMID 26865663)
- Tungsten results in increased positive regulation of cytokine production involved in inflammatory response, in Bone and Bones (PMID 34498067)
- Tungsten promotes the reaction [Rosiglitazone results in increased positive regulation of fat cell differentiation], in Bone Marrow, Mesenchymal Stem Cells (PMID 26865663)
- Tungsten results in increased positive regulation of fat cell differentiation, in Bone Marrow (PMID 26865663)
- Tungsten results in increased positive regulation of macrophage chemotaxis, in Lung, Macrophages (PMID 34498067)
- Tungsten results in increased positive regulation of neutrophil chemotaxis, in Lung, Neutrophils (PMID 34498067)
- Tungsten promotes the reaction [TNFSF11 results in increased positive regulation of osteoclast differentiation], in Bone Marrow, Osteoclasts (PMID 33146397)
- Tungsten promotes the reaction [TNFSF11 results in increased positive regulation of osteoclast differentiation], in RAW 264.7 Cells (PMID 33146397)
- Tungsten results in increased positive regulation of osteoclast differentiation, in Femur, Osteoclasts (PMID 33146397)
- Tungsten promotes the reaction [TNFSF11 results in increased positive regulation of p38MAPK cascade], in RAW 264.7 Cells (PMID 33146397)
- Tungsten promotes the reaction [TNFSF11 results in increased TNFSF11-mediated signaling pathway], in RAW 264.7 Cells (PMID 33146397)
